MNXR111157: lycopene hydro-lyase (1-hydroxy-1,2-dihydrolycopene-forming)

Reaction: spheroidene + H2O = Hydroxyspheroidene
Mass and charge balanced.
EC numbers: 4.2.1.131 (carotenoid 1,2-hydratase)

The same reaction in each source database:
- KEGG R07536 (lycopene hydro-lyase (1-hydroxy-1,2-dihydrolycopene-forming)): Spheroidene + H2O <=> Hydroxyspheroidene
- SABIO-RK 15629: H2O + Spheroidene = Hydroxyspheroidene
- ModelSEED rxn07367 (lycopene hydro-lyase (1-hydroxy-1,2-dihydrolycopene-forming); R07536): H2O + Spheroidene = Hydroxyspheroidene
